FAR1 (fatty acyl CoA reductase 1)
Signalling relations curated in SPIKE. Organism: Homo sapiens.

- Interacts with: RAB5IF (Y2H) [PMID 17145710, 17353931]; SMYD3 (Y2H) [PMID 17145710, 17353931]; GSTK1 (Y2H) [PMID 17145710, 17353931]